FKBP11 (FK506 binding protein 11, 19 kDa)
Signalling relations curated in SPIKE. Organism: Homo sapiens.

- Upstream: MYC activates (+) FKBP11 by transcription regulation. MYC putative target genes [Zeller 2006, PMID 17093053]